Adra2c (MGI:MGI:87936)
Organism: Mus musculus
Type: Gene Ontology causal activity model

Annotated activities:
- Adra2c has G protein-coupled receptor activity [direct assay: PMID 14712229]
- Adra2c has alpha2-adrenergic receptor activity [author statement supported by traceable reference: PMID 12068299]
- Adra2c acts causally upstream of or within G protein-coupled receptor signaling pathway [direct assay: PMID 14712229]